RHEA:68632: ferredoxin--NAD(+) oxidoreductase (H(+)-transporting)

Enzyme classification: EC 7.1.1.11, ferredoxin--NAD(+) oxidoreductase (H(+)-transporting)
Equation: 2 reduced [2Fe-2S]-[ferredoxin] + NAD(+) + 3 H(+)(in) = 2 oxidized [2Fe-2S]-[ferredoxin] + NADH + 2 H(+)(out)
Left side:
- 2 x reduced [2Fe-2S]-[ferredoxin]: GENERIC:10001; reactive part [2Fe-2S](1+) (CHEBI:33738)
- NAD(+) [NAD(1−)]: CHEBI:57540; formula C21H26N7O14P2, charge -1; SMILES NC(=O)c1ccc[n+]([C@@H]2O[C@H](COP(=O)([O-])OP(=O)([O-])OC[C@H]3O[C@@H](n4cnc5c(N)ncnc54)[C@H](O)[C@@H]3O)[C@@H](O)[C@H]2O)c1
- 3 x H(+) [hydron] (inside): CHEBI:15378; formula H, charge 1; SMILES [H+]
Right side:
- 2 x oxidized [2Fe-2S]-[ferredoxin]: GENERIC:10000; reactive part [2Fe-2S](2+) (CHEBI:33737)
- 2 x H(+) [hydron] (outside): CHEBI:15378; formula H, charge 1; SMILES [H+]
- NADH [NADH(2−)]: CHEBI:57945; formula C21H27N7O14P2, charge -2; SMILES NC(=O)C1=CN([C@@H]2O[C@H](COP(=O)([O-])OP(=O)([O-])OC[C@H]3O[C@@H](n4cnc5c(N)ncnc54)[C@H](O)[C@@H]3O)[C@@H](O)[C@H]2O)C=CC1
Reaction SMILES (left to right): S1[Fe]S[Fe+]1.S1[Fe]S[Fe+]1.NC(=O)C1=CC=C[N+]([C@@H]2O[C@H](COP(=O)([O-])OP(=O)([O-])OC[C@H]3O[C@@H](N4C=NC5=C4N=CN=C5N)[C@H](O)[C@@H]3O)[C@@H](O)[C@H]2O)=C1.[H+].[H+].[H+]>>S1[Fe+]S[Fe+]1.S1[Fe+]S[Fe+]1.NC(=O)C1=CN([C@@H]2O[C@H](COP(=O)([O-])OP(=O)([O-])OC[C@H]3O[C@@H](N4C=NC5=C4N=CN=C5N)[C@H](O)[C@@H]3O)[C@@H](O)[C@H]2O)C=CC1.[H+].[H+]
Status: approved, transport across a membrane, chemically balanced.
Cross-references: MetaCyc RXN-21799

Literature: PMID:27114876, PMID:23269825
